Ligand: EPHA6
Organism: Homo sapiens
Protein name: Ephrin type-A receptor 6

Receptors in cell-cell communication lists:
1. EFNA2 (Ephrin-A2): listed by Baccin 2019 (via LIANA), ConnectomeDB2025, HPMR (via LIANA); most lists have ligand and receptor the other way round; inferred from the human pair; PMID 22568954
2. EFNA3 (Ephrin-A3): listed by Baccin 2019 (via LIANA), ConnectomeDB2025; most lists have ligand and receptor the other way round; inferred from the human pair; PMID 22568954
3. EFNA4 (Ephrin-A4): listed by Baccin 2019 (via LIANA), ConnectomeDB2025; most lists have ligand and receptor the other way round; inferred from the human pair; PMID 22568954
4. EFNA5 (Ephrin-A5): listed by Baccin 2019 (via LIANA), ConnectomeDB2025; most lists have ligand and receptor the other way round; inferred from the human pair; PMID 22568954
5. EFNA1 (Ephrin-A1): listed by ConnectomeDB2025; most lists have ligand and receptor the other way round; inferred from the human pair; PMID 22568954
6. EFNB2 (Ephrin-B2): listed by Baccin 2019 (via LIANA); most lists have ligand and receptor the other way round